MNXR191825: reaction in the MetaNetX namespace

Reaction: (S)-3-hydroxybutanoate [side 1] = (S)-3-hydroxybutanoate [side 2]
Mass and charge balanced. Transport between compartments.
Compounds:
- (S)-3-hydroxybutanoate (MNXM1104966; chebi:11047), C4H7O3, charge -1, SMILES C[C@H](O)CC(=O)[O-]

The same reaction in each source database:
- SABIO-RK 12480: (S)-3-Hydroxybutanoate [inside] <=> (S)-3-Hydroxybutanoate [outside]
